Zinc finger E-box-binding homeobox 1 (gene ZEB1, UniProt P37275, HMDBP10917, locus 10p11.2); also called NIL-2-A zinc finger protein, Negative regulator of IL2, TCF-8, Transcription factor 8

Organism: Homo sapiens
Location: Nucleus
General function: Involved in sequence-specific DNA binding transcription factor activity
Specific function: Inhibits interleukin-2 (IL-2) gene expression. May be responsible for transcriptional repression of the IL-2 gene. Enhances or represses the promoter activity of the ATP1A1 gene depending on the quantity of cDNA and on the cell type
Domains: Homeobox (PF00046)

Associated metabolites:
Zinc

Gene Ontology:
Component: intracellular; cell part
Function: cation binding; sequence-specific dna binding transcription factor activity; sequence-specific dna binding; dna binding; nucleic acid binding; zinc ion binding; transition metal ion binding; binding; metal ion binding; ion binding
Process: biological regulation; regulation of biological process; regulation of metabolic process; regulation of macromolecule metabolic process; regulation of gene expression; regulation of transcription; regulation of transcription, dna-dependent

References:
PMID 18669648, PMID 19690332, PMID 15302935, PMID 17081983, PMID 19413330, PMID 15164054, PMID 16061479, PMID 8138542, PMID 1840704, PMID 16252232